EC 2.7.11.23: [RNA-polymerase]-subunit kinase (BRENDA) (part 2 of 4)

Tamrakar, S.; Kapasi, A.J.; Spector, D.H. Human cytomegalovirus infection induces specific hyperphosphorylation of the carboxyl-terminal domain of the large subunit of RNA polymerase II that is associated with changes in the abundance, activity, and localization of cdk9 and cdk7 (2005), J. Virol., 79, 15477-15493.
Organisms: Homo sapiens
Natural substrates and products: ATP + [DNA-directed RNA polymerase] -> ADP + phospho-[DNA-directed RNA polymerase]; the cyclin-dependent kinase 7 and 9 are involved in processing of cytomegalovirus RNA in infected cells, enzyme inhibition results in changes in differential splicing and polyadenylation of viral immediate early and UL37 transcripts, overview, viral infection alters localization of RNA polymerase II
Substrates and products: ATP + [DNA-directed RNA polymerase] -> ADP + phospho-[DNA-directed RNA polymerase] (hyperphosphorylation of the C-terminal domain CTD of the RNA polymerase II large subunit, e.g. at Ser2 and Ser5, by cyclin-dependent kinase 7 and 9, i.e. Cdk7 and Cdk9); cyclin-dependent kinase 7 and 9, i.e. Cdk7 and Cdk9, perform also the cyclin-dependent phosphorylation of other proteins, EC 2.7.11.22
Cofactors: ATP
Metals and ions: Mg2+
Activators (+): cyclin H (required by Cdk7); cyclin T1 (required by Cdk9); infection with human cytomegalovirus increases Cdk7 and Cdk9 activities and phosphorylation levels of the large subunit of RNA polymerase II CTD
Inhibitors (-): roscovitine
Localisation: Cdk9 localizes with the input viral DNA at early infection time, later aggregation of Cdk7, Cdk9, and S2-phosphorylated RNAP II CTD occurs, colocalized with IE1/IE2 proteins adjacent to promyelocytic leukemia protein oncogenic domains, overview; nucleus (Cdk7 and Cdk9 are distributed throughout the nuclei of infected cells)
Source tissue: fibroblast (foreskin fibroblasts); foreskin (foreskin fibroblasts)
pH optimum: 7.4 (assay at)
Temperature optimum: 37 °C (assay at)
Names used: cdk7; CDK9; see also EC 2.7.11.22

Jacobs, E.Y.; Ogiwara, I.; Weiner, A.M. Role of the C-terminal domain of RNA polymerase II in U2 snRNA transcription and 3' processing (2004), Mol. Cell. Biol., 24, 846-855.
Organisms: Homo sapiens
Natural substrates and products: ATP + [DNA-directed RNA polymerase] -> ADP + phospho-[DNA-directed RNA polymerase] (the enzyme phosphorylates the C-terminal CTD domain of the RNA polymerase II large subunit, which has specific phosphorylation patterns for regulation of mRNA and snRNA processing); the RNA polymerase II recruits factors including the enzyme that hyperphosphorylate its C-terminal domain, i.e. CTD, and the CTD in turn recruits proteins needed for mRNA splicing and polyadenylation, snRNA promoters probably recruit a CTD kinase, whose snRNA-specific phosphorylation patterns recruits factors required for promoter-coupled 3'-end formation, overview
Substrates and products: ATP + [DNA-directed RNA polymerase] -> ADP + phospho-[DNA-directed RNA polymerase] (the enzyme phosphorylates the C-terminal CTD domain of the RNA polymerase II large subunit)
Cofactors: ATP
Activators (+): UV irradiation and actinomycin D induce enzyme activity leading to inhibition of U2 snRNA transcription, inhibition by UV irrardiation can be rescued by 5,6-dichloro-1-beta-D-ribofuranosylbenzimidazole and 1-(5-isoquinolinesulfonyl)-2-methylpiperazine
Inhibitors (-): 1-(5-isoquinolinesulfonyl)-2-methylpiperazine (i.e. H7, CTD kinase inhibitor, blocks mRNA elongation in vivo, but does not affect U2 snRNA transcription); 5,6-dichloro-1-beta-D-ribofuranosylbenzimidazole (CTD kinase inhibitor, blocks mRNA elongation in vivo, but does not affect U2 snRNA transcription)
Localisation: nucleus
Source tissue: fibrosarcoma cell; HT-1080 cell (fibrosarcoma cell line)
Names used: CTD kinase

Bouchoux, C.; Hautbergue, G.; Grenetier, S.; Carles, C.; Riva, M.; Goguel, V. CTD kinase I is involved in RNA polymerase I transcription (2004), Nucleic Acids Res., 32, 5851-5860.
Organisms: Schizosaccharomyces pombe
Protein: several strains
Substrates and products: Ctdk-1 interacts with RNA polymerase I forming a complex
Localisation: nucleolus; nucleoplasm
Variants: construction of ctk-disruption mutant strains displaying defects in nucleolar structure, the RNA polymerase I functions less effective in the mutant cells, the in vitro transcription is impaired
Cloning: expression of HA-tagged Ctk1 and of Myc-tagged Ctk1 in strain HIS5
Purification: purification of either recombinant Myc-tagged Ctk1 and recombinant HA-tagged Ctk1 in complex with RNA polymerase I by several chromatographic steps
Names used: CTD kinase I; Ctdk-1; Ctk1 kinase

Fulop, K.; Pettko-Szandtner, A.; Magyar, Z.; Miskolczi, P.; Kondorosi, E.; Dudits, D.; Bako, L. The Medicago CDKC;1-CYCLINT;1 kinase complex phosphorylates the carboxy-terminal domain of RNA polymerase II and promotes transcription (2005), Plant J., 42, 810-820.
Organisms: Medicago sativa
Natural substrates and products: additional information; comment, then products: the CDKC-1/CYCLINT-1 kinase complex is a positive regulator of transcription in , the level and activity of the enzyme is not cell cycle dependent (not stated)
Substrates and products: ATP + [DNA-directed RNA polymerase] CDKC1 phosphorylates the C-terminal YSPTSPS hexapeptide repeat domain CTD of the largest subunit of RNA polymerase II at Ser5, no activity with RNA polymerase II mutant S5A; products: ADP + phospho-[DNA-directed RNA polymerase]; the CDKC-1/CYCLINT-1 kinase complex is a positive regulator of transcription in , the level and activity of the enzyme is not cell cycle dependent; products: (not stated); the enzyme also performs the reaction of EC 2.7.11.22; products: (not stated)
Cofactors: ATP
Metals and ions: Mg2+
Activators (+): CYCLINT protein endogenous from Medicago sativa and from Medicago trunculata, the enzyme is organized in the CDKC-1/CYCLINT-1 kinase complex, CYCLINT protein is a specific interactor of the enzyme forming the active kinase complex which localizes to the nucleus Medicago sativa; the level and activity of the enzyme is not cell cycle dependent
Inhibitors (-): the level and activity of the enzyme is not cell cycle dependent
Localisation: the level and activity of the enzyme is not cell cycle dependent; nucleus CDKC-1/CYCLINT-1 kinase complex
Source tissue: cell suspension culture
Variants: the CDKC-1/CYCLINT-1 kinase complex can recombinantly restore the transcription activity of HeLA nuclear cell extracts depleted of endogenous CDK9 kinase complexes
Temperature optimum: 22 assay at room temperature
Cloning: in vitro transcription of CDKC-1, transient co-expression of Myc-tagged CDKC-1 and HA-tagged CYCLINT in Arabidopsis thaliana protoplasts for transcription analysis, expression of CDKC-1 as His-tagged and as GST-tagge protein in Escherichia coli strain BL21(DE3)
Purification: recombinant His-tagged CDKC-1 from Escherichia coli by nickel affinity chromatography, native CDKC-1 partially from cell suspension cultured cells by immunoprecipitation, immobilization of the enzyme on protein A agarose
Names used: CDKC1; More the enzyme is organized in the CDKC-1/CYCLINT-1 kinase complex, see also EC 2.7.11.22
Organism: var. genotype A2
pH Optimum: 7.8 assay at

Roether, S.; Straesser, K. The RNA polymerase II CTD kinase Ctk1 functions in translation elongation (2007), Genes Dev., 21, 1409-1421.
Organisms: Saccharomyces cerevisiae
Natural substrates and products: ATP + Rps2 -> ADP + phosphorylated Rps2 (a protein of the small ribosomal subunit, Ctk1 interacts with the transcription and mRNA export, TREX, complex, which couples transcription to mRNA export, and Ctk1 enhances efficient and accurate translation of the mRNA, Ctk1 is a prerequisite for correct decoding in vivo overview)
Substrates and products: ATP + Rps2 -> ? (phosphorylates on Ser 238, phosphorylation of Rps2 is needed for translational accuracy); ATP + Rps2 -> ADP + phosphorylated Rps2 (a protein of the small ribosomal subunit, phosphorylation at Ser238)
Cofactors: ATP
Metals and ions: Mg2+
Inhibitors (-): anisomycin (inhibits translation elongation of wild-type); cycloheximide (inhibits translation elongation of wild-type); geneticin (inhibits translation elongation of wild-type); hygromycin B (inhibits translation elongation of wild-type); translation elongation of wild-type not inhibited by paromomycin
Localisation: monosome; nucleus; polysome; polysome (Ctk1 is associated with polysomes); ribosome (is associated with translating ribosomes in vivo)
Variants: depletion of Ctk1, causes a defect in translation, impairment of growth, hypersensitivity to inhibitors of translation elongation, addition of increasing amounts of CTDK-I complex to the Ctk1-depleted extracts restores the translation elongation defect as well as the defect in correct decoding of the message in a dose-dependent manner; Ctk1-depleted as well as substrate rps2 S238A mutant cells show a dfect in translation elongation through an increase in the frequency of miscoding, phenotype, overview
pH optimum: 7.8 (assay at)
Temperature optimum: 22 °C (assay at)
Purification: native Ctk1 complex
Application: functions in translation by enhancing decoding fidelity, Ctk1 interacts with the transcription and mRNA export complex, which couples transcription to mRNA export, may bind to correctly processed mRNPs during transcription and accompany the mRNP to the ribosomes in the cytoplasm, where Ctk1 enhances efficient and accurate translation of the mRNA, function of Ctk1 in translation seems to be conserved in evolution
Names used: Ctk1; RNA polymerase II CTD kinase

Hirose, Y.; Ohkuma, Y. Phosphorylation of the C-terminal domain of RNA polymerase II plays central roles in the integrated events of eucaryotic gene expression (2007), J. Biochem., 141, 601-608.
Organisms: Drosophila melanogaster, Saccharomyces cerevisiae, Xenopus laevis, Homo sapiens
Protein: isozymes TFIIH, TFIIF, and TFIIE [Homo sapiens]
Natural substrates and products: ATP + RNA polymerase II C-terminal subunit -> ADP + phosphoylated RNA polymerase II C-terminal subunit (the TFIIH mediator complex plays essential roles in transcription initiation and during the transition from initiation to elongation by transmitting signals from transcriptional activators to RNA polymerase II, phosphorylation of the C-terminal domain of RNA polymerase II plays central roles in the integrated events of eucaryotic gene expression, it is not only essential for transcription, but also as a platform for RNA processing and chromatin regulation, detailed overview) [Homo sapiens]
Substrates and products: ATP + RNA polymerase II -> ? (C-terminal domain phosphorylation is required for co-transcriptional splicing) [Xenopus laevis]; ATP + RNA polymerase II -> ? (phosphorylation on C-terminal domain) [Drosophila melanogaster]; ATP + RNA polymerase II -> ? (TFIIH and mediator phosphorylate at C-terminal domain at Ser 5, Ser5 phosphorylation by the yeast Cdk7 (Kin28) subunit of TFIIH is required for recruitment of capping enzyme to the promoter region, P-TEFb phosphorylates at Ser 2) [Saccharomyces cerevisiae]; ATP + RNA polymerase II C-terminal subunit -> ADP + phosphoylated RNA polymerase II C-terminal subunit (i.e. Pol II CTD, TFIIH and mediator phosphorylate Ser5 of the CTD heptapeptide repeat sequence) [Homo sapiens]
Cofactors: ATP [Homo sapiens]
Metals and ions: Mg2+ [Homo sapiens]
Inhibitors (-): flavopiridol (causes a reduction in Ser2 phosphorylation and a defect in the transcription elongation of heat shock genes) [Saccharomyces cerevisiae]
Localisation: nucleus [Homo sapiens]
Source tissue: oocyte [Xenopus laevis]
Variants: loss of Ser2 phosphorylation through inactivation of the CTD kinase Cdk9 leads to a defect in processing but not in transcription elongation [Drosophila melanogaster]; loss of Ser2 phosphorylation through inactivation of the CTD kinase Ctk1 in yeast leads to a defect in processing but not in transcription elongation, crosslinking of 3' end processing factors to the 3' end region of genes is dramatically decreased [Saccharomyces cerevisiae]
Subunits: the three CTD kinase isozymes possess CDK-cyclin pairs, and TFIIH additionally forms a preinitiation complex, overview [Homo sapiens]
Application: required for accurate transcription initiation and transcription elongation [Saccharomyces cerevisiae]
Names used: CDK9 [Drosophila melanogaster]; CTD kinase [Drosophila melanogaster, Homo sapiens, Saccharomyces cerevisiae, Xenopus laevis]; Ctk1 [Saccharomyces cerevisiae]; P-TEFb [Saccharomyces cerevisiae]; TFIIH [Homo sapiens, Saccharomyces cerevisiae]

Sogaard, T.M.; Svejstrup, J.Q. Hyperphosphorylation of the C-terminal repeat domain of RNA polymerase II facilitates dissociation of its complex with mediator (2007), J. Biol. Chem., 282, 14113-14120.
Organisms: Saccharomyces cerevisiae
Natural substrates and products: ATP + RNA polymerase II C-terminal repeat domain -> ADP + phosphoylated RNA polymerase II C-terminal repeat domain (hyperphosphorylation, the Mediator complex associates with RNA polymerase II, RNAPII, at least partly via the RNAPII C-terminal repeat domain, CTD, whose phosphorylation is involved in triggering promoter clearance)
Substrates and products: ATP + holo-RNA polymerase II -> ? (C-terminal domain phosphorylation by the serine 5-specific TFIIH complex, its kinase module TFIIK or by the C-terminal domain serine 2-specific kinase CTDK1); ATP + RNA polymerase II C-terminal repeat domain -> ADP + phosphoylated RNA polymerase II C-terminal repeat domain (i.e. RNAPII CTD, hyperphosphorylation, the target specificity of TFIIK and CTDK1 differm, TFIIK phosphorylates Ser5, while CTDK1 phosphorylates Ser2); enzyme-Mediator complex dissociation assay, overview
Cofactors: ATP; ATP (ATP-dependent dissociation of holo-RNAPII by TFIIH)
Metals and ions: Mg2+
Activators (+): Mediator (stimulates the CTD kinase activity of TFIIH manyfold, immobilized holo-RNAPII can be separated into RNAPII and Mediator); mediator-induced stimulation of C-terminal domain phosphorylation with TFIIH and CTDK1 kinase; Rsp5 (stimulates CTD kinase activity); Rsp5 protein (the unrelated CTD-binding protein, Rsp5, is capable of stimulating this CTD kinase activity)
Inhibitors (-): immobilization of holo-RNAPII via Rbp2 inhibits CTD hyperphosphorylation
pH optimum: 7.5 (assay at)
Temperature optimum: 30 °C (assay at)
Purification: native TFIIK, and native CTD kinase 1 by a tandem affinity purification method; TFIIK, CTDK1 by tandem affinity purification
Names used: CTD kinase; CTDK1; CTDK1 kinase; TFIIH; TFIIK

Kapasi, A.J.; Spector, D.H. Inhibition of the cyclin-dependent kinases at the beginning of the human cytomegalovirus infection specifically alters the levels and localization of the RNA polymerase II carboxyl-terminal domain kinases cdk9 and cdk7 at the viral transcriptosome (2007), J. Virol., 82, 394-407.
Organisms: Homo sapiens
Protein: CDK7 (P50613), CDK9 (P50750) (CDK7 (P50613): cdk7; CDK9 (P50750): cdk9)
Natural substrates and products: ATP + RNA polymerase II C-terminal subunit -> ADP + phosphoylated RNA polymerase II C-terminal subunit (i.e. RNAP II CTD, hypophosphorylated form of RNAP IIa is recruited to the preinitiation complex at the gene promoter by the general transcription factors. Initiation proceeds when the cdk7 complex phosphorylates the CTD at the serine 5 residues, resulting in a hyperphosphorylated RNAP II that recruits the RNA-capping enzymes, overview); cdk7 of the host transcription machinery is recruited to human cytomegalovirus immediate-early transcription sites, inhibition of the cyclin-dependent kinases at the beginning of human cytomegalovirus infection specifically alters the levels and localization of the RNA polymerase II carboxyl-terminal domain kinase cdk7 at the viral transcriptosome, overview; cdk9 of the host transcription machinery is recruited to human cytomegalovirus immediate-early transcription sites, inhibition of the cyclin-dependent kinases at the beginning of human cytomegalovirus infection specifically alters the levels and localization of the RNA polymerase II carboxyl-terminal domain kinase cdk7 at the viral transcriptosome, overview
Substrates and products: ATP + RNA polymerase II -> ? (both cdk7 and cdk9 are responsible for phosphorylation at the C-terminal domain); ATP + RNA polymerase II C-terminal subunit -> ADP + phosphoylated RNA polymerase II C-terminal subunit (i.e. RNAP II CTD, phosphorylation at Ser5)
Cofactors: ATP
Metals and ions: Mg2+
Activators (+): cyclin T1 (is in a complex with cdk9 and forms P-TEFb)
Inhibitors (-): roscovitine (impairment in the localization of proteins to the immediate-early transcription sites during roscovitine treatment is specific to cdk9 and cdk7, decreases levels of cdk9 and cdk7 RNA, a corresponding reduction in cdk9 protein but only a modest decrease in cdk7 protein, a delay in the addition of roscovitine until 8 h p.i. does not inhibit cdk9 and cdk7 protein expression in human cytomegalovirus-infected cells, overexpression of cdk9 does not compensate for the effects of roscovitine on its localization in human cytomegalovirus-infected cells; inhibition of cdk7 expression during roscovitine treatment occurs at the RNA level; inhibition of cdk9 expression during roscovitine treatment occurs at the RNA level, overexpression of cdk9 does not compensate for the effects of roscovitine on its localization in HCMV-infected cells)
Localisation: localization of cdk7 and cdk9 to the viral transcriptosome of human cytomegalovirus; human cytomegalovirus, HCMV, infection in the presence of roscovitine impairs the localization of cdk7, but not of IE2-86, at viral transcriptosomes; human cytomegalovirus, HCMV, infection in the presence of roscovitine impairs the localization of cdk9, but not of IE2-86, at viral transcriptosomes; nucleus; transcriptosome
Source tissue: fibroblast (of foreskin); HFF cell
pH optimum: 7.4 (assay at)
Cloning: cDNA copy of cdk9HA placed into a lentiviral vector where its transcription is driven by an EF1alpha promoter, overexpression in HFF cells; overexpression of HA-tagged cdk9 in 293FT cells
Application: medicine (IE2 and multiple cellular factors needed for viral RNA synthesis accumulate within the first 8 h at the viral transcriptosome, functional cdk activity is required for the specific recruitment of cdk7 and cdk9 during this time interval)
Names used: cdk7; CDK9; RNA polymerase II carboxyl-terminal domain kinase

Xiao, T.; Shibata, Y.; Rao, B.; Laribee, R.N.; ORourke, R.; Buck, M.J.; Greenblatt, J.F.; Krogan, N.J.; Lieb, J.D.; Strahl, B.D. The RNA polymerase II kinase Ctk1 regulates positioning of a 5 histone methylation boundary along genes (2007), Mol. Cell. Biol., 27, 721-731.
Organisms: Saccharomyces cerevisiae, Saccharomyces cerevisiae BY4741
Protein: wild-type BY4741 strain [Saccharomyces cerevisiae, Saccharomyces cerevisiae BY4741]
Natural substrates and products: ATP + RNA polymerase II C-terminal domain -> ADP + phosphoylated RNA polymerase II C-terminal subunit (Ctk1 kinase activity regulates H3K4 methylation, the Ctk2 and Ctk3 components of CTDK-1 are necessary for Ctk1 kinase activity, overview) [Saccharomyces cerevisiae, Saccharomyces cerevisiae BY4741]
Substrates and products: ATP + histone H3 -> ? (Ctk1 is essential for H3K36 methylation, also regulates H3K4 methylation) [Saccharomyces cerevisiae, Saccharomyces cerevisiae BY4741]; ATP + RNA polymerase II -> ? [Saccharomyces cerevisiae, Saccharomyces cerevisiae BY4741]; ATP + RNA polymerase II C-terminal domain -> ADP + phosphoylated RNA polymerase II C-terminal subunit (phosphorylation at Ser5, phosphorylation patterns, overview) [Saccharomyces cerevisiae, Saccharomyces cerevisiae BY4741]
Cofactors: ATP [Saccharomyces cerevisiae]
Metals and ions: Mg2+ [Saccharomyces cerevisiae]
Inhibitors (-): Set1 is involved in disruption of the nucleosome at the 5' end, overview [Saccharomyces cerevisiae]
Localisation: nucleosome [Saccharomyces cerevisiae]
Variants: D324N (with catalytically dead allele of CTK1) [Saccharomyces cerevisiae]; ctk1delta, CTK1 deletion, which nearly abolishes H3K4 monomethylation, but causes a significant increase in H3K4 di- and trimethylation, spread of H3K4 methylation in the ctk1delta strain is independent of Set2/K36 methylation, increased levels of cryptic initiation, RNA polymerase II elongation defects, or transcriptional stress [Saccharomyces cerevisiae]; TK1 deletion nearly abolishes H3K4 monomethylation causing a significant increase in H3K4 di- and trimethylation. Both in individual genes and genome-wide, loss of CTK1 disrupts the H3K4 methylation patterns normally observed, H3K4me2 and H3K4me3 spread 3' into the bodies of genes, because H3K4 monomethylation is diminished, but restricted to the coding regions of RNAP II transcribed genes, overview [Saccharomyces cerevisiae]; T338A (amino acid substitution that does not affect catalytic function) [Saccharomyces cerevisiae]
Application: Ctk1 controls the maintenance of suppressive chromatin in the coding regions of genes by both promoting H3K36 methylation, which leads to histone deacetylation, and preventing the 3' spread of H3K4 trimethylation, a mark associated with transcriptional initiation [Saccharomyces cerevisiae]
Names used: C-terminal domain kinase [Saccharomyces cerevisiae]; CTD kinase [Saccharomyces cerevisiae]; Ctdk-1 [Saccharomyces cerevisiae]; Ctk1 [Saccharomyces cerevisiae]; Ctk1 kinase [Saccharomyces cerevisiae]; RNA polymerase II kinase [Saccharomyces cerevisiae]; serine 2 C-terminal domain kinase [Saccharomyces cerevisiae]

Bres, V.; Yoh, S.M.; Jones, K.A. The multi-tasking P-TEFb complex (2008), Curr. Opin. Cell Biol., 20, 334-340.
Organisms: Saccharomyces cerevisiae
Natural substrates and products: ATP + RNA polymerase II C-terminal subunit -> ADP + phosphoylated RNA polymerase II C-terminal subunit (the enzyme regulates transcription elongation at many genes and integrates mRNA synthesis with histone modification, pre-mRNA processing, and mRNA export. Recruitment of P-TEFb to target genes requires deubiquitination of H2Bub, phosphorylation of H3S10, and the bromodomain protein, Brd4, overview. P-TEFb accompanies the mature mRNA to the cytoplasm to promote translation elongation. Enzyme regulation system, detailed overview); P-TEFb co-operates with c-Myc during transactivation and cell transformation, and also requires SKIP, c-Ski-interacting protein, an mRNA elongationand splicing factor. Some functions of the P-TEFb/Ser2P CTD are executed by the Spt6 transcription elongation factor, which binds directly to the phosphorylated CTD and recruits the Iws1 protein, overview. Because P-TEFb counteracts NELF- and DSIF-induced pausing in cell-free transcription reactions, at least part of its activity does not depend upon chromatin
Substrates and products: ATP + RNA polymerase II C-terminal subunit -> ADP + phosphoylated RNA polymerase II C-terminal subunit (phosphorylation at Ser2, Ser5, and Ser7, the extended C-terminal domain, CTD, of the Rbp1 subunit contains 52 heptad repeats with a consensus sequence YSPTSPS)
Cofactors: ATP
Activators (+): binding of Spt6 to the P-TEFb/Ser2P CTD stimulates the kinetics of mRNA export. Because P-TEFb counteracts NELF- and DSIF-induced pausing in cell-free transcription reactions, at least part of its activity does not depend upon chromatin
Source tissue: budding yeast
Names used: CycT1:Cdk9; P-TEFb; RNA polymerase II Ser2 C-terminal domain kinase; RNA polymerase II Ser2 CTD kinase

Ni, Z.; Saunders, A.; Fuda, N.J.; Yao, J.; Suarez, J.R.; Webb, W.W.; Lis, J.T. P-TEFb is critical for the maturation of RNA polymerase II into productive elongation in vivo (2008), Mol. Cell. Biol., 28, 1161-1170.
Organisms: Drosophila melanogaster
Natural substrates and products: ATP + RNA polymerase II C-terminal subunit -> ADP + phosphoylated RNA polymerase II C-terminal subunit (Positive transcription elongation factor b is the major metazoan RNA polymerase II carboxyl-terminal domain Ser2 kinase, P-TEFb is critical for the maturation of RNA PolII into productive elongation in vivo, overview)
Substrates and products: ATP + RNA polymerase II C-terminal subunit -> ADP + phosphoylated RNA polymerase II C-terminal subunit (phosphorylation of Ser2)
Cofactors: ATP
Inhibitors (-): enzyme inhibition affects the binding of Hsp70 to RNA polymerase II, overview
Source tissue: Kc cell
Names used: P-TEFb; Pol II CTD Ser2 kinase; positive transcription elongation factor b; RNA polymerase II carboxyl-terminal domain Ser2 kinase

Youdell, M.L.; Kizer, K.O.; Kisseleva-Romanova, E.; Fuchs, S.M.; Duro, E.; Strahl, B.D.; Mellor, J. Roles for Ctk1 and Spt6 in regulating the different methylation states of histone H3 lysine 36 (2008), Mol. Cell. Biol., 28, 4915-4926.
Organisms: Saccharomyces cerevisiae
Protein: CTK1 (Q03957) (wild-type strain BY4741)
Natural substrates and products: ATP + RNA polymerase II C-terminal domain -> ADP + phosphoylated RNA polymerase II C-terminal domain (the SRI domain of Set2 interacts with the phosphorylated CTD of elongating RNAPII leading to methylation of the chromatin during transcription); Set2-catalyzed H3K36me2 does not require either Ctk1-dependent phosphorylation of RNA polymerase II or the presence of the phospho-C-terminal domain, CTD, interaction (SRI) domain of Set2 for methylation of histone H3 at lysine 36 promoting deacetylation of transcribed chromatin and repressing cryptic promoters within genes. By contrast, H3K36me3 requires Spt6, proline 38 on histone H3, the CTD of RNAPII, Ctk1, and the C-terminal SRI domain of Set2, overview
Substrates and products: ATP + RNA polymerase II C-terminal domain -> ADP + phosphoylated RNA polymerase II C-terminal domain
Cofactors: ATP
Metals and ions: Mg2+
Names used: Ctk1

Bennett, C.B.; Westmoreland, T.J.; Verrier, C.S.; Blanchette, C.A.; Sabin, T.L.; Phatnani, H.P.; Mishina, Y.V.; Huper, G.; Selim, A.L.; Madison, E.R.; Bailey, D.D.; Falae, A.I.; Galli, A.; Olson, J.A.; Greenleaf, A.L.; Marks, J.R. Yeast screens identify the RNA polymerase II CTD and SPT5 as relevant targets of BRCA1 interaction (2008), PLoS ONE, 3, e1448.
Organisms: Saccharomyces cerevisiae
Natural substrates and products: ATP + RNA polymerase II carboxy terminal domain -> ADP + phosphorylated RNA polymerase II carboxy terminal domain (the phosphorylated RNAPII CTD, interacts with BRCA1 for induction of DEF1-dependent cleavage and accumulation of a RNAPII fragment containing the P-CTD, overview); CTK1 kinase is required for BRCA1-induced lethality in yeast, overview
Substrates and products: ATP + RNA polymerase II carboxy terminal domain -> ADP + phosphorylated RNA polymerase II carboxy terminal domain (i.e. RNAPII CTD)
Cofactors: ATP
Names used: CTDK-I; CTDK-I kinase

Kanin, E.I.; Kipp, R.T.; Kung, C.; Slattery, M.; Viale, A.; Hahn, S.; Shokat, K.M.; Ansari, A.Z. Chemical inhibition of the TFIIH-associated kinase Cdk7/Kin28 does not impair global mRNA synthesis (2007), Proc. Natl. Acad. Sci. USA, 104, 5812-5817.
Organisms: Saccharomyces cerevisiae
Natural substrates and products: ATP + RNA polymerase II C-terminal domain -> ADP + phosphoylated RNA polymerase II C-terminal subunit (TFIIH, a 10-subunit complex with many resident enzymatic activities, is essential for transcription by RNA polymerase II involving the TFIIH-associated kinase, Cdk7, which phosphorylates the C-terminal domain, CTD, of Rpb1, the largest subunit of Pol II)
Substrates and products: ATP + RNA polymerase II C-terminal domain -> ADP + phosphoylated RNA polymerase II C-terminal subunit (Cdk7 phosphorylates the C-terminal domain, CTD, that consists of multiple YSPTSPS heptapeptide repeats, at Ser5)
Cofactors: ATP
Inhibitors (-): 1-NA-PP1 (potent inhibitor of Kin28as allele kinase activity, Kin28as inhibition reduces transcript capping, overview, but inhibition of Kin28 does not inhibit transcription)
Variants: a temperature-sensitive mutant and the analog-sensitive mutant of Kin28 is that upon heat inactivation, Kin28ts alleles are unable to retain protein interactions with other subunits of the TFIIH complex
Names used: cdk7; Cdk7/Kin28; Kin28; TFIIH

Heidemann, M.; Hintermair, C.; Voß, K.; Eick, D. Dynamic phosphorylation patterns of RNA polymerase II CTD during transcription (2013), Biochim. Biophys. Acta, 1829, 55-62.
Organisms: Drosophila melanogaster, Homo sapiens, Saccharomyces cerevisiae, Schizosaccharomyces pombe, Schizosaccharomyces pombe ATCC 24843
Protein: Cdk7 (Q24216), Cdk8 (Q9VT57) [Drosophila melanogaster]; CDK8 (P49336), CDK7 (P50613), CDK9 (P50750), PLK3 (Q9H4B4) (CDK8 (P49336): Cdk8; CDK7 (P50613): cdk7; CDK9 (P50750): cdk9; PLK3 (Q9H4B4): Plk3) [Homo sapiens]; KIN28 (P06242), SGV1 (P23293), SSN3 (P39073), CTK1 (Q03957) (KIN28 (P06242): Kin28; SGV1 (P23293): Bur1; SSN3 (P39073): Srb10; CTK1 (Q03957): Ctk1) [Saccharomyces cerevisiae]; lsk1 (O14098), crk1 (Q12126), cdk9 (Q96WV9) (lsk1 (O14098): Lsk1; crk1 (Q12126): Crk1/Mcs6; cdk9 (Q96WV9): cdk9) [Schizosaccharomyces pombe, Schizosaccharomyces pombe ATCC 24843]
Natural substrates and products: ATP + [DNA-directed RNA polymerase II] -> ADP + phospho-[DNA-directed RNA polymerase II] (only Rpb1, the largest subunit of RNAPII evolved a unique, highly repetitive carboxy-terminal domain, termed CTD. Dynamic phosphorylation patterns of serine residues in the CTD during gene transcription. Also phosphorylation of threonine 4 and tyrosine 1 in the CTD. CTD is composed of multiple tandem heptapeptides with the evolutionary conserved consensus motif Tyr1-Ser2-Pro3-Thr4-Ser5-Pro6-Ser7) [Homo sapiens]; ATP + [DNA-directed RNA polymerase II] -> ADP + phospho-[DNA-directed RNA polymerase II] (only Rpb1, the largest subunit of RNAPII evolved a unique, highly repetitive carboxy-terminal domain, termed CTD. Dynamic phosphorylation patterns of serine residues in the CTD during gene transcription. Phosphorylation of Ser2, Ser5, Thr4, and Tyr1 in the CTD. CTD is composed of multiple tandem heptapeptides with the evolutionary conserved consensus motif Tyr1-Ser-Pro3-Thr4-Ser5-Pro6-Ser7) [Drosophila melanogaster]; ATP + [DNA-directed RNA polymerase II] -> ADP + phospho-[DNA-directed RNA polymerase II] (only Rpb1, the largest subunit of RNAPII evolved a unique, highly repetitive carboxy-terminal domain, termed CTD. Dynamic phosphorylation patterns of serine residues in the CTD during gene transcription. Phosphorylation of Ser2, Ser5, Thr4, and Tyr1 in the CTD. CTD is composed of multiple tandem heptapeptides with the evolutionary conserved consensus motif Tyr1-Ser2-Pro3-Thr4-Ser5-Pro6-Ser7) [Saccharomyces cerevisiae, Schizosaccharomyces pombe, Drosophila melanogaster, Schizosaccharomyces pombe ATCC 24843]; ATP + [DNA-directed RNA polymerase II] -> ADP + phospho-[DNA-directed RNA polymerase II] (only Rpb1, the largest subunit of RNAPII evolved a unique, highly repetitive carboxy-terminal domain, termed CTD. Dynamic phosphorylation patterns of serine residues in the CTD during gene transcription. Phosphorylation of Ser2, Ser5, Thr4, and Tyr1 in the CTD. CTD is composed of multiple tandem heptapeptides with the evolutionary conserved consensus motif Tyr1–Ser2–Pro3–Thr4–Ser5–Pro6–Ser7) [Saccharomyces cerevisiae]; dynamic changes in the CTD phosphorylation pattern due to a complex interplay of various kinases and phosphatases subsequently orchestrate the binding of CTD interacting proteins, cf. CTD code [Drosophila melanogaster, Schizosaccharomyces pombe, Schizosaccharomyces pombe ATCC 24843]; the CTD differs in length dependent on the complexity of the organism. While Saccharomyces cerevisiae has 26 repeats, which nearly all obey the consensus sequence, mammalian CTD comprises 52. Dynamic changes in the CTD phosphorylation pattern due to a complex interplay of various kinases and phosphatases subsequently orchestrate the binding of CTD interacting proteins, cf. CTD code [Saccharomyces cerevisiae]
Substrates and products: ATP + [DNA-directed RNA polymerase II] -> ADP + phospho-[DNA-directed RNA polymerase II] (Cdk9 phosphorylates Ser2. Phosphorylation of CTD-Tyr1) [Homo sapiens]; ATP + [DNA-directed RNA polymerase II] -> ADP + phospho-[DNA-directed RNA polymerase II] (kinases Bur1 and Ctk1 phosphorylate Ser2) [Saccharomyces cerevisiae]; ATP + [DNA-directed RNA polymerase II] -> ADP + phospho-[DNA-directed RNA polymerase II] (kinases Cdk9 and Lsk1 phosphorylate Ser2. Thr4 is also phosphorylated by a kinase) [Schizosaccharomyces pombe, Schizosaccharomyces pombe ATCC 24843]; ATP + [DNA-directed RNA polymerase II] -> ADP + phospho-[DNA-directed RNA polymerase II] (Plk3 phosphorylates Thr4 in human cells. Phosphorylation of CTD-Tyr1) [Homo sapiens]; ATP + [DNA-directed RNA polymerase II] -> ADP + phospho-[DNA-directed RNA polymerase II] (subunit Srb10 of the Mediator phosphorylates CTD Ser5) [Saccharomyces cerevisiae]; ATP + [DNA-directed RNA polymerase II] -> ADP + phospho-[DNA-directed RNA polymerase II] (the cyclin-dependent kinase subunit Cdk7 of TFIIH phosphorylates Ser5 and Ser7) [Drosophila melanogaster]; ATP + [DNA-directed RNA polymerase II] -> ADP + phospho-[DNA-directed RNA polymerase II] (the cyclin-dependent kinase subunit Cdk7 of TFIIH phosphorylates Ser5 and Ser7. Subunit Cdk8 of the Mediator also phosphorylates CTD Ser5. Phosphorylation of CTD-Tyr1) [Homo sapiens]; ATP + [DNA-directed RNA polymerase II] -> ADP + phospho-[DNA-directed RNA polymerase II] (the cyclin-dependent kinase subunit Cdk8 of the Mediator phosphorylates CTD Ser5) [Drosophila melanogaster]; ATP + [DNA-directed RNA polymerase II] -> ADP + phospho-[DNA-directed RNA polymerase II] (the cyclin-dependent kinase subunit Cdk8 of the Mediator phosphorylates CTD Ser5. Phosphorylation of CTD-Tyr1) [Homo sapiens]; ATP + [DNA-directed RNA polymerase II] -> ADP + phospho-[DNA-directed RNA polymerase II] (the cyclin-dependent kinase subunit Kin28 of TFIIH phosphorylates Ser5 and Ser7) [Saccharomyces cerevisiae]; ATP + [DNA-directed RNA polymerase II] -> ADP + phospho-[DNA-directed RNA polymerase II] (the cyclin-dependent kinase subunit Mcs6 of TFIIH phosphorylates Ser5 and Ser7 of the CTD early in the transcription cycle in a Mediator-dependent manner, which leads to the dissociation of Mediator. Thr4 is also phosphorylated by a kinase) [Schizosaccharomyces pombe, Schizosaccharomyces pombe ATCC 24843]
Cofactors: ATP [Homo sapiens, Saccharomyces cerevisiae, Drosophila melanogaster, Schizosaccharomyces pombe]
Metals and ions: Mg2+ (required) [Homo sapiens, Saccharomyces cerevisiae, Drosophila melanogaster, Schizosaccharomyces pombe]